Reaction catalysed:
- 3-(2,3-dihydroxyphenyl)propanoate + O2 = (2Z,4E)-2-hydroxy-6-oxonona-2,4-dienedioate + H(+)
- (2E)-3-(2,3-dihydroxyphenyl)prop-2-enoate + O2 = (2Z,4E,7E)-2-hydroxy-6-oxonona-2,4,7-trienedioate + H(+)
Rhea reactions: 3-(2,3-dihydroxyphenyl)propanoate + O2 = (2Z,4E)-2-hydroxy-6-oxonona-2,4-dienedioate + H(+) (RHEA:23840); (2E)-3-(2,3-dihydroxyphenyl)prop-2-enoate + O2 = (2Z,4E,7E)-2-hydroxy-6-oxonona-2,4,7-trienedioate + H(+) (RHEA:25054)
Cofactors recorded on its proteins: Fe(2+) (41)
Pathways recorded on its proteins:
- Aromatic compound metabolism; 3-phenylpropanoate degradation (42)

Swiss-Prot proteins (42 in 40 organisms):
- Azoarcus olearius: mhpB (A1K6Y7)
- Azotobacter vinelandii (strain DJ / ATCC BAA-1303): mhpB (C1DRI2)
- Burkholderia vietnamiensis (strain G4 / LMG 22486) (Burkholderia cepacia (strain R1808)): mhpB (A4JPY0)
- Comamonas testosteroni (Pseudomonas testosteroni): mhpB (Q9S157)
- Cupriavidus necator (Alcaligenes eutrophus) (Ralstonia eutropha): mhpB (P17295)
- Cupriavidus pinatubonensis (strain JMP 134 / LMG 1197) (Cupriavidus necator (strain JMP 134)): mhpB (Q476N0)
- Dechloromonas aromatica (strain RCB): mhpB1 (Q47HM4), mhpB2 (Q47GC9)
- Escherichia coli (strain 55989 / EAEC): mhpB (B7L504)
- Escherichia coli (strain K12 / DH10B): mhpB (B1XBJ5)
- Escherichia coli (strain K12): mhpB (P0ABR9)
- Escherichia coli (strain SE11): mhpB (B6HZX4)
- Escherichia coli (strain SMS-3-5 / SECEC): mhpB (B1LIN3)
- Escherichia coli O139:H28 (strain E24377A / ETEC): mhpB (A7ZI95)
- Escherichia coli O157:H7: mhpB (P0ABS0)
- Escherichia coli O157:H7 (strain EC4115 / EHEC): mhpB (B5Z2Q3)
- Escherichia coli O17:K52:H18 (strain UMN026 / ExPEC): mhpB (B7N8Q5)
- Escherichia coli O7:K1 (strain IAI39 / ExPEC): mhpB (B7NK07)
- Escherichia coli O8 (strain IAI1): mhpB (B7M2Z6)
- Escherichia coli O81 (strain ED1a): mhpB (B7MPB5)
- Escherichia coli O9:H4 (strain HS): mhpB (A7ZWZ5)
- Klebsiella pneumoniae subsp. pneumoniae (strain ATCC 700721 / MGH 78578): mhpB (A6TAC8)
- Klebsiella variicola (strain 342) (Klebsiella pneumoniae): mhpB (B5XQJ0)
- Mycobacterium sp. (strain JLS): mhpB (A3Q338)
- Mycobacterium sp. (strain KMS): mhpB (A1UJP3)
- Mycobacterium sp. (strain MCS): mhpB (Q1B5E3)
- Mycobacterium ulcerans (strain Agy99): mhpB (A0PL52)
- Mycolicibacterium gilvum (strain PYR-GCK) (Mycobacterium gilvum (strain PYR-GCK)): mhpB (A4T8B7)
- Mycolicibacterium paratuberculosis (strain ATCC BAA-968 / K-10) (Mycobacterium paratuberculosis): mhpB (Q742Z0)
- Mycolicibacterium smegmatis (strain ATCC 700084 / mc(2)155) (Mycobacterium smegmatis): mhpB (A0R1T3)
- Mycolicibacterium vanbaalenii (strain DSM 7251 / JCM 13017 / BCRC 16820 / KCTC 9966 / NRRL B-24157 / PYR-1) (Mycobacterium vanbaalenii): mhpB (A1TCX1)
- Paraburkholderia phymatum (strain DSM 17167 / CIP 108236 / LMG 21445 / STM815) (Burkholderia phymatum): mhpB (B2JQV7)
- Paraburkholderia xenovorans (strain LB400): mhpB (Q13QH9)
- Photorhabdus laumondii subsp. laumondii (strain DSM 15139 / CIP 105565 / TT01) (Photorhabdus luminescens subsp. laumondii): mhpB (Q7N4V6)
- Pseudomonas putida (Arthrobacter siderocapsulatus): mhpB1 (Q400K4), mhpB2 (Q9F9U5)
- Rhodococcus globerulus: mhpB (O05146)
- Rhodococcus jostii (strain RHA1): mhpB (Q0SJD2)
- Rhodococcus rhodochrous: mhpB (Q762H5)
- Rhodococcus sp: mhpB (Q9KH19)
- Shigella sonnei (strain Ss046): mhpB (Q3Z586)
- Xanthobacter versatilis: mhpB (A7IDU0)

This is EC 1.13.11.16, 3-carboxyethylcatechol 2,3-dioxygenase.
Other names: 2,3-dihydroxy-beta-phenylpropionate oxygenase
Class: Oxidoreductases (EC 1.-.-.-) > Acting on single donors with incorporation of molecular oxygen (oxygenases). The oxygen incorporated need not be derived from O2 (EC 1.13.-.-) > With incorporation of two atoms of oxygen (EC 1.13.11.-)
Comments:
- This enzyme catalyzes a step in the pathway of phenylpropanoid compounds degradation.
